Exametazime (JAN/USAN/INN)
KEGG drug D01109

## Properties
Formula: C13H28N4O2
Exact mass: 272.2212
Mol weight: 272.39

## Efficacy
Diagnostic aid (regional cerebral perfusion imaging)

## Cross-references
CAS: 105613-48-7
PubChem: 7848172
LigandBox: D01109
NIKKAJI: J419.234F
